Bacteriochlorophyllide a (cpd19425) in ModelSEED biochemistry

formula C35H36MgN4O6, charge 0, mass 633.0; SMILES CCC1C2=[NH+]C(=Cc3c(C(C)=O)c(C)c4[n]3[Mg][n]3c(c(C)c5c3=C(C3=NC(=C4)[C@@H](C)[C@@H]3CCC(=O)[O-])[C@@H](C(=O)OC)C5=O)=C2)C1C; InChIKey PUFPOWXADDDGMV-AZCXJVERSA-N

KEGG C18155; MetaCyc CPD-9066

Formed in:
- 3-Hydroxyethylbacteriochlorophyllide a <=> 2 H+ + Bacteriochlorophyllide a (rxn15925, EC 1.-.-.-)
- 2-desacetyl-2-hydroxyethyl bacteriochlorophyllide a, <=> H+ + Bacteriochlorophyllide a (rxn25149)
- NAD + 2-desacetyl-2-hydroxyethyl bacteriochlorophyllide a, <=> NADH + Bacteriochlorophyllide a (rxn46757)
Consumed in:
- Bacteriochlorophyllide a <=> 3 H+ + Bacteriochlorophyllide b (rxn15926)
- 3 NADPH + 3 H+ + Geranylgeranyl diphosphate + Bacteriochlorophyllide a <=> 3 NADP + PPi + Bacterio-chlorophyll a (rxn15928)
- Geranylgeranyl diphosphate + Bacteriochlorophyllide a <=> PPi + geranylgeranyl-bacteriochlorophyll a (rxn25150, EC 2.5.1.133)
- ADP + Phosphate + Bacteriochlorophyllide a + 2 Oxidized-ferredoxins <=> H2O + ATP + 2 H+ + 2 Reduced-ferredoxins + 3-acetyl-3-devinylchlorophyllide a (rxn43296, EC 1.3.7.15)